Cytochrome-aa-red (cpd18080) in ModelSEED biochemistry

formula C42H42FeN8O8R4S2, charge -2

Formed in:
- Menaquinol 8 [inside] + Cytochrome-aa-ox [inside] <=> 2 H+ [outside] + Menaquinone 8 [inside] + Cytochrome-aa-red [inside] (rxn14423)
- H2O + Hydroxylamine + Ubiquinone-8 + Cytochrome-aa-ox <=> 2 H+ + Nitrite + Ubiquinol-8 + Cytochrome-aa-red (rxn48589)
Consumed in:
- 0.5 O2 [inside] + 4 H+ [inside] + Cytochrome-aa-red [inside] <=> H2O [inside] + 2 H+ [outside] + Cytochrome-aa-ox [inside] (rxn14424)